# Ferrocytochrome b1
KEGG compound C00998

[Reactions]
Formate + 2 Ferricytochrome b1 <=> CO2 + 2 Ferrocytochrome b1 + 2 H+ (R03146, EC 1.2.2.1)

[Comment]
Heme type: Heme B

[Cross-references]
PubChem: 4244
ChEBI: 16762
